MNXR195641: N,N-dimethylglycine,5,6,7,8-tetrahydrofolate:oxygen oxidoreductase (demethylating,5,10-methylenetetrahydrofolate-forming)

Reaction: (6R)-5,10-methylene-5,6,7,8-tetrahydrofolate + sarcosine + H2O2 = (6S)-5,6,7,8-tetrahydrofolate + N,N-dimethylglycine + O2
Mass and charge balanced.
Compounds:
- (6R)-5,10-methylene-5,6,7,8-tetrahydrofolate (MNXM1102150; chebi:15636), C20H21N7O6, charge -2, SMILES NC1=NC2=C(C(=O)N1)N1CN(C3=CC=C(C(=O)N[C@@H](CCC(=O)[O-])C(=O)[O-])C=C3)C[C@H]1CN2
- sarcosine (MNXM300; chebi:57433), C3H7NO2, charge 0, SMILES C[NH2+]CC(=O)[O-]
- H2O2 (MNXM732620; chebi:16240), H2O2, charge 0, SMILES [H]OO[H]
- (6S)-5,6,7,8-tetrahydrofolate (MNXM1103936; chebi:57453), C19H21N7O6, charge -2, SMILES NC1=NC2=C(N[C@@H](CNC3=CC=C(C(=O)N[C@@H](CCC(=O)[O-])C(=O)[O-])C=C3)CN2)C(=O)N1
- N,N-dimethylglycine (MNXM464; chebi:58251), C4H9NO2, charge 0, SMILES C[NH+](C)CC(=O)[O-]
- O2 (MNXM735438; chebi:15379), O2, charge 0, SMILES O=O
EC numbers: 1.5.3.10 (dimethylglycine oxidase)

The same reaction in each source database:
- KEGG R01564 (N,N-dimethylglycine,5,6,7,8-tetrahydrofolate:oxygen oxidoreductase (demethylating,5,10-methylenetetrahydrofolate-forming)): N,N-Dimethylglycine + Tetrahydrofolate + Oxygen <=> Sarcosine + 5,10-Methylenetetrahydrofolate + Hydrogen peroxide
- Rhea 45756: N,N-dimethylglycine + (6S)-5,6,7,8-tetrahydrofolate + O2 = sarcosine + (6R)-5,10-methylene-5,6,7,8-tetrahydrofolate + H2O2
